Phototransduction and the photoreceptor cGMP-Ca2+ feedback loop
The cGMP Pathway and Inherited Photoreceptor Degeneration: Targets, Compounds, and Biomarkers. Arianna Tolone, et al. Genes (Basel). 2019 Jun;10(6):453. PMC6627777, F2

Phototransduction and the photoreceptor cGMP-Ca2+ feedback loop. Schematic representation of the interplay between cGMP and Ca2+ in the photoreceptor outer segment (OS). (A) In darkness, cGMP binds to the cyclic nucleotide-gated channel (CNGC). The opening of CNGC allows for an influx of Na+ and Ca2+ into the photoreceptor OS. At the same time K+ and Ca2+ ions are constantly extruded via Na+/Ca2+/K+ exchanger (NCKX) creating a continuous influx and outflow of ions called the dark current. Ca2+ binds GC activating proteins (GCAPs), which inhibit the synthesis of cGMP by limiting guanylyl cyclase (GC) activity. (B) In light, photon (hν) absorption induces conformational changes in the rhodopsin protein. Rhodopsin stimulates the GTP-binding protein transducin to detach from heteromeric G-protein complex, by replacing bound GDP with GTP. The activated transducin α subunit binds to the PDE6 complex, abolishing the inhibitory effect exerted by its γ subunits. Activated phosphodiesterase-6 (PDE6) hydrolyses cGMP to GMP, which in turn limits the CNGC opening and leads to a reduction of Ca2+ influx. The closure of the CNGC and a hyperpolarization of the OS, due to continued activity of NCKX, promote the generation of an electro-chemical signal that is transmitted to second order neurons. When OS Ca2+ concentration is reduced, Mg2+ replaces the Ca2+ bound to GCAP, reactivating GCAP and stimulating GC to synthesize cGMP, opening the CNGC again.
